A drug group

Class
Antineoplastic
DG01529  Topoisomerase inhibitor
DG01527  Topoisomerase II inhibitor

This drug group is Amonafide.
KEGG drug group DG01268

Members
D10090  Amonafide (USAN)
D10091  Amonafide l-malate (USAN)
